Type: protein
Organism: Homo sapiens

Curated causal relations that act on it:
1. NCOA1 (Nuclear receptor coactivator 1) increases the expression of [this protein] by transcriptional regulation (indirect).
  Evidence (PMID 16891307; Homo sapiens, Hep-G2 cell): Overexpression of SRC1 and PGC1alpha by recombinant adenoviruses led to a significant up-regulation of well characterized HNF4alpha-dependent genes (ApoCIII, ApoAV, PEPCK, AldoB, OTC, and CYP7A1) and forced HepG2 cells toward a more differentiated phenotype as demonstrated by increased ureogenic rate.
2. PPARGC1A (Peroxisome proliferator-activated receptor gamma coactivator 1-alpha) increases the expression of [this protein] by transcriptional regulation (indirect).
  Evidence (PMID 16891307; Homo sapiens, Hep-G2 cell): Overexpression of SRC1 and PGC1alpha by recombinant adenoviruses led to a significant up-regulation of well characterized HNF4alpha-dependent genes (ApoCIII, ApoAV, PEPCK, AldoB, OTC, and CYP7A1) and forced HepG2 cells toward a more differentiated phenotype as demonstrated by increased ureogenic rate.

Regulated entity: APOA5
Identifier: Q6Q788
Protein name: Apolipoprotein A-V